MNXR186149: reaction in the MetaNetX namespace

Reaction: ATP (MNXM3) + Reduced-ferredoxins (MNXM681091) + Co2-MttC-Proteins (MNXM731333) + H2O (WATER) = ADP (MNXM40333) + Oxidized-ferredoxins (MNXM588581) + a [Co(I) trimethylamine-specific corrinoid protein] (MNXM8887) + phosphate (MNXM9)
Mass and charge balanced.

The same reaction in each source database:
- ModelSEED rxn45170: H2O + ATP + Co2-MttC-Proteins + Reduced-ferredoxins = ADP + Phosphate + H+ + MttC-Proteins + Oxidized-ferredoxins
